ALE1 (Lysophospholipid acyltransferase, Q08548), Saccharomyces cerevisiae S288c

Lipid metabolism enzyme curated in SwissLipids (SLP:000000083). Curated reactions: 12.

- 1-acyl-sn-glycero-3-phosphate + Fatty acyl-CoA => CoA + 1,2-diacyl-sn-glycero-3-phosphate [RHEA:19710]
- Fatty acyl-CoA + 1-acyl-sn-glycero-3-phosphoethanolamine => CoA + 1,2-diacyl-sn-glycero-3-phosphoethanolamine [RHEA:32996]
- 1-(9Z-octadecenoyl)-sn-glycero-3-phosphoethanolamine + (9Z)-octadecenoyl-CoA => 1,2-di-(9Z-octadecenoyl)-sn-glycero-3-phosphoethanolamine + CoA [RHEA:37500]
- 1-(9Z-octadecenoyl)-sn-glycero-3-phosphoethanolamine + (9Z)-hexadecenoyl-CoA => CoA + 1-(9Z-octadecenoyl)-2-(9Z-hexadecenoyl)-sn-glycero-3-phosphoethanolamine [RHEA:42233]
- 1-(9Z-octadecenoyl)-sn-glycero-3-phosphoethanolamine + hexadecanoyl-CoA => 1-(9Z-octadecenoyl)-2-hexadecanoyl-sn-glycero-3-phosphoethanolamine + CoA [RHEA:42237]
- tetradecanoyl-CoA + 1-(9Z-octadecenoyl)-sn-glycero-3-phosphoethanolamine => CoA + 1-(9Z-octadecenoyl)-2-tetradecanoyl-sn-glycero-3-phosphoethanolamine [RHEA:42241]
- 1-(9Z-octadecenoyl)-sn-glycero-3-phosphate + (9Z)-octadecenoyl-CoA => CoA + 1,2-di-(9Z-octadecenoyl)-sn-glycero-3-phosphate [RHEA:37132]
- 1-hexadecanoyl-sn-glycero-3-phosphocholine + (9Z)-hexadecenoyl-CoA => 1-hexadecanoyl-2-(9Z-hexadecenoyl)-sn-glycero-3-phosphocholine + CoA [RHEA:37208]
- (9Z)-octadecenoyl-CoA + 1-hexadecanoyl-sn-glycero-3-phosphocholine => CoA + 1-hexadecanoyl-2-(9Z-octadecenoyl)-sn-glycero-3-phosphocholine [RHEA:35992]
- 1-tetradecanoyl-sn-glycero-3-phosphoethanolamine + (9Z)-octadecenoyl-CoA => CoA + 1-tetradecanoyl-2-(9Z-octadecenoyl)-sn-glycero-3-phosphoethanolamine [RHEA:44309]
- 1-(9Z-octadecenoyl)-sn-glycero-3-phospho-L-serine + (9Z)-octadecenoyl-CoA => CoA + 1,2-di-(9Z-octadecenoyl)-sn-glycero-3-phospho-L-serine [RHEA:37408]
- (9Z)-octadecenoyl-CoA + 1-acyl-sn-glycero-3-phospho-1D-myo-inositol => CoA + 1-acyl-2-(9Z)-octadecenoyl-sn-glycero-3-phospho-1D-myo-inositol [RHEA:37624]